Pathway: D-ribose degradation
Organism: Salmonella paratyphi A (strain ATCC 9150 / SARB42)

Class: Carbohydrate metabolism

Sub-pathway: D-ribose 5-phosphate from beta-D-ribopyranose
Step 1 of 2: D-ribose pyranase, gene rbsD (SPA3720), UniProt Q5PJX6, EC 5.4.99.62
  beta-D-ribopyranose = beta-D-ribofuranose [RHEA:25432]
  Location: Cytoplasm
  Evidence for the pathway: by sequence model
